CMP-3-deoxy-D-manno-octulosonate biosynthesis in Xanthomonas euvesicatoria pv. vesicatoria (strain 85-10) (Xanthomonas campestris pv. vesicatoria)

Class: Nucleotide-sugar biosynthesis

Sub-pathway: CMP-3-deoxy-D-manno-octulosonate from 3-deoxy-D-manno-octulosonate and CTP
Step 1 of 1: 3-deoxy-manno-octulosonate cytidylyltransferase, gene kdsB (XCV2256), UniProt Q3BTC6, EC 2.7.7.38
  3-deoxy-alpha-D-manno-oct-2-ulosonate + CTP = CMP-3-deoxy-beta-D-manno-octulosonate + diphosphate [RHEA:23448]
  Location: Cytoplasm
  Evidence for the pathway: by sequence model
